hsa-miR-1299
Homo sapiens, DIANA-TarBase

Experimentally supported targets (135):
AFDN, PTPRM, TRIP11, MIS18BP1, UBR3, MAX, STRN4, HIPK2, RTN4R, KLHL9, MAP3K3, BAZ1B, SMARCA2, ZSCAN25, FBXO34, SCARB2, DAP, PARP9, TMBIM6, MARCHF1, KDM1A, PCM1, PSMD1, CERS6, DDX6,
RCAN2, ZC3H13, PDPK1, FAM8A1, ARG2, FXR1, MYH9, IL4R, RRAGC, SCAMP2, PTCD1, OCLN, UBB, ELOVL6, PCNX1, ZFP36, UBC, EPCAM, RUNX2, PFKFB2, SH3PXD2A, KDSR, DPY19L3, CTD-3074O7.11, PRDM2,
SUPT7L, CDC42BPA, CHMP7, PLK1, H3C2, HMG20A, FNDC3B, TRAK1, MEST, PIGX, PDZD11, NBN, BCL7B, MDC1, MAP4K4, EXOC5, ZNF850, BACH1, LDHB, DYNC1H1, ZZZ3, ADAM12, WBP1L, HECTD1, ATM,
CYFIP1, PPP4R1, CTTN, TENT5A, EPB41L3, BEND4, ENSG00000255103, ZNF267, EPB41L1, ZNF24, SRSF6, BZW1, SOD1, ASAP1, MRPL20, OSBPL11, TSN, SURF4, FOXP2, LRP11, MAN1A2, ZFR, MAP2K4, USO1, CD44,
ERC1, PHC2, OAS3, URGCP, CUL4A, DAB2, SP3, ETFA, ASB8, SEL1L, YIPF2, PITRM1, PRLR, MAP3K7, EFCAB14, ABCA5, BBS9, SLC12A2, WIZ, TLR3, MPDZ, STARD13, EIF4G1, GTF2H1, RELA,
TBC1D16, F11R, DCAF15, ARAP1, MAGI1, PHF12, ZMYM2, STAT3, FBXW11, DNMBP
